RHEA:15797: biliverdin reductase

Enzyme classification: EC 1.3.1.24, biliverdin reductase
Equation: (4Z,15Z)-bilirubin IXalpha + NAD(+) = biliverdin IXalpha + NADH + H(+)
Left side:
- (4Z,15Z)-bilirubin IXalpha [bilirubin(2−)]: CHEBI:57977; formula C33H34N4O6, charge -2; SMILES C=CC1=C(C)/C(=C/c2[nH]c(Cc3[nH]c(/C=C4\NC(=O)C(C)=C4C=C)c(C)c3CCC(=O)[O-])c(CCC(=O)[O-])c2C)NC1=O
- NAD(+) [NAD(1−)]: CHEBI:57540; formula C21H26N7O14P2, charge -1; SMILES NC(=O)c1ccc[n+]([C@@H]2O[C@H](COP(=O)([O-])OP(=O)([O-])OC[C@H]3O[C@@H](n4cnc5c(N)ncnc54)[C@H](O)[C@@H]3O)[C@@H](O)[C@H]2O)c1
Right side:
- biliverdin IXalpha [biliverdin(2−)]: CHEBI:57991; formula C33H32N4O6, charge -2; SMILES C=CC1=C(C)/C(=C/C2=N/C(=C\c3[nH]c(/C=C4\NC(=O)C(C)=C4C=C)c(C)c3CCC(=O)[O-])C(CCC(=O)[O-])=C2C)NC1=O
- NADH [NADH(2−)]: CHEBI:57945; formula C21H27N7O14P2, charge -2; SMILES NC(=O)C1=CN([C@@H]2O[C@H](COP(=O)([O-])OP(=O)([O-])OC[C@H]3O[C@@H](n4cnc5c(N)ncnc54)[C@H](O)[C@@H]3O)[C@@H](O)[C@H]2O)C=CC1
- H(+) [hydron]: CHEBI:15378; formula H, charge 1; SMILES [H+]
Reaction SMILES (left to right): C=CC1=C(C)/C(=C/C2=C(C)C(CCC(=O)[O-])=C(CC3=C(CCC(=O)[O-])C(C)=C(/C=C4\NC(=O)C(C)=C4C=C)N3)N2)NC1=O.NC(=O)C1=CC=C[N+]([C@@H]2O[C@H](COP(=O)([O-])OP(=O)([O-])OC[C@H]3O[C@@H](N4C=NC5=C4N=CN=C5N)[C@H](O)[C@@H]3O)[C@@H](O)[C@H]2O)=C1>>C=CC1=C(C)/C(=C/C2=N/C(=C\C3=C(CCC(=O)[O-])C(C)=C(/C=C4\NC(=O)C(C)=C4C=C)N3)C(CCC(=O)[O-])=C2C)NC1=O.NC(=O)C1=CN([C@@H]2O[C@H](COP(=O)([O-])OP(=O)([O-])OC[C@H]3O[C@@H](N4C=NC5=C4N=CN=C5N)[C@H](O)[C@@H]3O)[C@@H](O)[C@H]2O)C=CC1.[H+]
Status: approved, chemically balanced.
Gene Ontology function: GO:0106276 biliberdin reductase (NADH) activity
Cross-references: MetaCyc BILIVERDIN-REDUCTASE-RXN; KEGG R02391

Enzymes curated in Swiss-Prot (3 proteins, 3 organisms):
- Homo sapiens (Human): BLVRA, Biliverdin reductase A (P53004; physiological direction right-to-left; experimental; PMID:10858451, PMID:7929092, PMID:8424666, PMID:8631357)
- Rattus norvegicus (Rat): Blvra, Biliverdin reductase A (P46844; experimental; PMID:1371282, PMID:8020496)
- Mus musculus (Mouse): Blvra, Biliverdin reductase A (Q9CY64; by similarity)

Literature: PMID:4378982
